Organism: Mus musculus

Receptors in cell-cell communication lists:
- Cysltr1 (Cysteinyl leukotriene receptor 1): listed by MEBOCOST; metabolite receptor
- Cysltr2 (Cysteinyl leukotriene receptor 2): listed by MEBOCOST; metabolite receptor
- Gpr17 (Uracil nucleotide/cysteinyl leukotriene receptor): listed by MEBOCOST; metabolite receptor
- Kcnj5 (G protein-activated inward rectifier potassium channel 4): listed by MEBOCOST; metabolite channel
- Kcnq2 (Potassium voltage-gated channel subfamily KQT member 2): listed by MEBOCOST; metabolite channel
- Kcnq4 (Potassium voltage-gated channel subfamily KQT member 4): listed by MEBOCOST; metabolite channel

Ligand: Leukotriene D4